Activation of p53 is predicted to increase the flux through gluconeogenesis
p53 promotes the expression of gluconeogenesis-related genes and enhances hepatic glucose production. Ido Goldstein, et al. Cancer Metab. 2013;1:9-9. PMC4178212, F2

Activation of p53 is predicted to increase the flux through gluconeogenesis. The pathways supplying precursors to gluconeogenesis and the glucogenic pathway are depicted. Red arrows represent the transcriptionally-regulated reactions of gluconeogenesis. Bold arrows represent reactions predicted to carry higher flux in p53-expressing cells according to iMAT. Proteins whose genes are induced by p53 are depicted in purple rectangles. DHAP, dihydroxyacetone phosphate; G3P, glyceraldehyde 3-phosphate, G6P, glucose-6-phosphate, iMAT, integrative metabolic analysis tool; OAA, oxaloacetate; PEP, phosphoenolpyruvate.

Automatic matches of the figure's words to Homo sapiens gene names (unchecked): PCK2, PC, PCK1, GOT1
